LPS lipid A biosynthesis in Burkholderia orbicola (strain AU 1054)

Class: Bacterial outer membrane biogenesis

Member: Bifunctional protein GlmU, gene glmU (Bcen_2367), UniProt Q1BSY8, EC 2.7.7.23, 2.3.1.157
  alpha-D-glucosamine 1-phosphate + acetyl-CoA = N-acetyl-alpha-D-glucosamine 1-phosphate + CoA + H(+) [RHEA:13725]
  N-acetyl-alpha-D-glucosamine 1-phosphate + UTP + H(+) = UDP-N-acetyl-alpha-D-glucosamine + diphosphate [RHEA:13509]
  Cofactors: Mg(2+)
  Location: Cytoplasm
  Evidence for the pathway: by sequence model
Member: Lipid-A-disaccharide synthase, gene lpxB (Bcen_6071), UniProt Q1BHG9, EC 2.4.1.182
  a lipid X + a UDP-2-N,3-O-bis[(3R)-3-hydroxyacyl]-alpha-D-glucosamine = a lipid A disaccharide + UDP + H(+) [RHEA:67828]
  Evidence for the pathway: by sequence model
Member: UDP-3-O-acylglucosamine N-acyltransferase, gene lpxD (Bcen_6068), UniProt Q1BHH2, EC 2.3.1.191
  a UDP-3-O-[(3R)-3-hydroxyacyl]-alpha-D-glucosamine + a (3R)-hydroxyacyl-[ACP] = a UDP-2-N,3-O-bis[(3R)-3-hydroxyacyl]-alpha-D-glucosamine + holo-[ACP] + H(+) [RHEA:53836]
  Function: Catalyzes the N-acylation of UDP-3-O-acylglucosamine using 3-hydroxyacyl-ACP as the acyl donor. Is involved in the biosynthesis of lipid A, a phosphorylated glycolipid that anchors the lipopolysaccharide to the outer membrane of the cell.
  Evidence for the pathway: by sequence model
